Type: protein
Organism: Homo sapiens

Targets:
1. [this protein] up-regulates WNT3A by binding. PMID 22302992
2. [this protein] up-regulates WNT5A by binding. PMID 22302992

Regulator: GPC4
Identifier: O75487
Protein name: Glypican-4